Reaction: O-Succinyl-L-homoserine <-> Pyruvate + NH3 + Succinate (SABIO-RK)

Escherichia coli: cystathionine gamma-synthase (EC 2.5.1.48), metB (P00935). Source: Escherichia coli cystathionine gamma-synthase does not obey ping-pong kinetics. Novel continuous assays for the elimination and substitution reactions (PMID 14503880).
  - O-Succinyl-L-homoserine => Pyruvate + Succinate + NH3; rate law Michaelis-Menten; recombinant; pH 7.8, 25 °C; concentration(unknown compound) 9.3e-06 M, Km(O-Succinyl-L-homoserine) 0.0013 ± 0.0001 M, kcat/Km(O-Succinyl-L-homoserine) 1350 ± 90 M^-1 s^-1, concentration(O-Succinyl-L-homoserine) 0.0001 to 0.01 M, kcat 1.8 ± 0.05 s^-1
  - O-Succinyl-L-homoserine => Succinate + Pyruvate + NH3; rate law Michaelis-Menten; recombinant; kcat/Km(O-Succinyl-L-homoserine) 1.2e+04 ± 1000 M^-1 s^-1, kcat 5.49 ± 0.07 s^-1, Km(O-Succinyl-L-homoserine) 0.00029 ± 2e-05 M
  - O-Succinyl-L-homoserine => NH3 + Pyruvate + Succinate; rate law Michaelis-Menten (pH-dependent); recombinant; pH 6.1, 25 °C; kcat 2.66 ± 0.06 s^-1, concentration(O-Succinyl-L-homoserine) 0.0001 to 0.02 M, concentration(unknown compound) 9.3e-06 M, pH 6.1 to 9, kcat/Km(O-Succinyl-L-homoserine) 6300 ± 700 M^-1 s^-1, pKa 6.7 ± 0.07